SEL1L (Homo sapiens): relations recorded in Comparative Toxicogenomics Database
This database curates links between chemicals and genes. Its gene-to-gene pairs are inferred by rule, often only because both genes are linked to the same chemical, so the cited papers may not show a direct effect.

SEL1L has its expression controlled by NOG [PMID 27188386].
SEL1L has its state changed by AQP7 [PMID 11972053, 32406909]; AQP9 [PMID 11972053, 19341753, 32406909]; AS3MT [PMID 28537708, 32406909]; CTSL [PMID 23968587, 32406909]; GSTO1 [PMID 16930657, 32406909]; PNP [PMID 12928150, 19248796, 32406909]; SLCO1B1 [PMID 16479312, 32406909].
SEL1L is affected by 14-Deoxy-11,12-didehydroandrographolide [PMID 22101062]; 17beta-hydroxy-5alpha-androstan-3-one [PMID 29581250]; Copper [PMID 20971185]; Delta(9)-tetrahydrocannabinol [PMID 32272438]; Lactic Acid [PMID 30851411]; N(alpha)-methyl-L-tryptophan [PMID 31054353]; Resveratrol [PMID 23557933]; aflatoxin B1 [PMID 19770486, 22100608, 27153756]; aristolochic acid A [PMID 33212167]; arsenite(3-) [PMID 32406909]; benzene [PMID 20036648]; bisphenol A [PMID 25181051, 29275510, 30816183, 32528016, 33670352]; butanal [PMID 26079696]; carbamazepine [PMID 25979313]; cyclosporin A [PMID 19159671, 20106945, 25562108]; dorsomorphin [PMID 27188386]; doxorubicin [PMID 29803840]; enzalutamide [PMID 30940724]; ivermectin [PMID 32959892]; lead diacetate [PMID 22839698]; mercury dichloride [PMID 27188386]; nickel atom [PMID 24768652, 25583101]; ozone [PMID 35430440]; piroxicam [PMID 21858171]; rotenone [PMID 29955902].
SEL1L is affected by silicon dioxide [PMID 25895662]; sodium arsenite [PMID 28595984, 34032870]; sunitinib [PMID 31533062]; temozolomide [PMID 31758290]; thifluzamide [PMID 33512557]; thimerosal [PMID 27188386]; torcetrapib [PMID 23228038]; urethane [PMID 28818685]; valproic acid [PMID 19101580, 23179753, 25979313, 26272509, 27188386, 28001369]; vorinostat [PMID 27188386]; zinc protoporphyrin [PMID 22839698].
SEL1L is in a complex with G3BP1.